Protein lipoylation via exogenous pathway in Serratia proteamaculans (strain 568)

Class: Protein modification

Sub-pathway: protein N(6)-(lipoyl)lysine from lipoate
Step 1 of 2: Lipoate-protein ligase A, gene lplA (Spro_2162), UniProt A8GDS3, EC 6.3.1.20
  L-lysyl-[lipoyl-carrier protein] + (R)-lipoate + ATP = N(6)-[(R)-lipoyl]-L-lysyl-[lipoyl-carrier protein] + AMP + diphosphate + H(+) [RHEA:49288]
  Location: Cytoplasm
  Evidence for the pathway: by sequence model
Step 2 of 2: Lipoate-protein ligase A, gene lplA (Spro_2162), UniProt A8GDS3, EC 6.3.1.20
  L-lysyl-[lipoyl-carrier protein] + (R)-lipoate + ATP = N(6)-[(R)-lipoyl]-L-lysyl-[lipoyl-carrier protein] + AMP + diphosphate + H(+) [RHEA:49288]
  Location: Cytoplasm
  Evidence for the pathway: by sequence model
